MNXR115015: 1,4-lactonase

Reaction: a 4-hydroxyacid (MNXM731512) = a gamma-lactone (MNXM743888) + H2O (WATER)
Not balanced or not checked.
Compounds:
- a 4-hydroxyacid (MNXM731512; metacycM:CPD-8575), C4H6O3*, charge -1, SMILES [*]C(O)CCC(=O)[O-]
- a gamma-lactone (MNXM743888; metacycM:Gamma-lactones), C4H3O2*3, charge 0, SMILES [*]C1OC(=O)C([*])C1[*]
- H2O (WATER; mnx:WATER), H2O, charge 0, SMILES [H]O[H]
EC numbers: 3.1.1.25 (1,4-lactonase)

The same reaction in each source database:
- MetaCyc 14-LACTONASE-RXN: a gamma-lactone + H2O => a 4-hydroxyacid + 2 H+
